L-arginine degradation via AST pathway in Novosphingobium aromaticivorans (strain ATCC 700278 / DSM 12444 / CCUG 56034 / CIP 105152 / NBRC 16084 / F199)

Class: Amino-acid degradation

Sub-pathway: L-glutamate and succinate from L-arginine
Step 2 of 5: N-succinylarginine dihydrolase, gene astB (Saro_0882), UniProt Q2G9Z6, EC 3.5.3.23
  N(2)-succinyl-L-arginine + 2 H2O + 2 H(+) = N(2)-succinyl-L-ornithine + 2 NH4(+) + CO2 [RHEA:19533]
  Function: Catalyzes the hydrolysis of N(2)-succinylarginine into N(2)-succinylornithine, ammonia and CO(2).
  Evidence for the pathway: by sequence model
Step 4 of 5: N-succinylglutamate 5-semialdehyde dehydrogenase, gene astD (Saro_0939), UniProt Q2G9T9, EC 1.2.1.71
  N-succinyl-L-glutamate 5-semialdehyde + NAD(+) + H2O = N-succinyl-L-glutamate + NADH + 2 H(+) [RHEA:10812]
  Function: Catalyzes the NAD-dependent reduction of succinylglutamate semialdehyde into succinylglutamate.
  Evidence for the pathway: by sequence model
